MNXR133564: L-arabinose isomerase

Reaction: D-galactose (MNXM1108176) = D-tagatopyranose (MNXM1364099)
Mass and charge balanced.
Compounds:
- D-galactose (MNXM1108176; chebi:4139), C6H12O6, charge 0, SMILES OC[C@H]1OC(O)[C@H](O)[C@@H](O)[C@H]1O
- D-tagatopyranose (MNXM1364099; chebi:4249), C6H12O6, charge 0, SMILES OCC1(O)OC[C@@H](O)[C@H](O)[C@@H]1O
EC numbers: 5.3.1.4 (L-arabinose isomerase)

The same reaction in each source database:
- SABIO-RK 7940: D-Galactose = D-Tagatose
